Integrative mRNA and Long Noncoding RNA Analysis Reveals the Regulatory Network of Floral Bud Induction in Longan (Dimocarpus longan Lour.)
Integrative mRNA and Long Noncoding RNA Analysis Reveals the Regulatory Network of Floral Bud Induction in Longan (Dimocarpus longan Lour.). Fan Liang, et al. Front Plant Sci. 2022;13:923183. PMC9237614, F5

DEmRNAs and DElncRNAs in sucrose metabolism and signaling pathway. (A) Transcriptional changes in DEmRNAs associated with sucrose metabolism. (B) Expression profiles of hub-DElncRNAs and their target genes related to the sucrose metabolism based on the transcriptome data. Transcriptional change levels were normalized by log2transformed (FPKM + 1). (C) Co-expression network of genes involved in sucrose biosynthesis and metabolism in MEblack and Medarkred (pink nodes). Different nodes represent different types of genes, and edges connect co-expression genes.
